MNXR124070: tRNA (guanine46-N7)-methyltransferase

Reaction: S-adenosyl-L-homocysteine + an N7-methylguanine46 in tRNA = a guanine46 in tRNA + S-adenosyl-L-methionine
Mass and charge balanced.
EC numbers: 2.1.1.33 (tRNA (guanine(46)-N(7))-methyltransferase)

The same reaction in each source database:
- MetaCyc TRNA-GUANINE-N7--METHYLTRANSFERASE-RXN: S-adenosyl-L-methionine + a guanine46 in tRNA => an N7-methylguanine46 in tRNA + S-adenosyl-L-homocysteine
- ModelSEED rxn27389 (tRNA (guanine46-N7)-methyltransferase; 7-methylguanine transfer ribonucleate methylase; N7-methylguanine methylase; S-adenosyl-L-methionine:tRNA (guanine-7-N-)-methyltransferase; S-adenosyl-L-methionine:tRNA (guanine-N7)-methyltransferase; TRNA-GUANINE-N7--METHYLTRANSFERASE-RXN.c; Trm8/Trm82; TrmB; tRNA (m7G46) methyltransferase; tRNA guanine 7-methyltransferase; transfer ribonucleate guanine 7-methyltransferase): S-Adenosyl-L-methionine + Guanine46-in-tRNA = S-Adenosyl-homocysteine + tRNA-Containing-N7-Methylguanine-46
